Dhcr24, 24-dehydrocholesterol reductase (Rattus norvegicus)

Lipid-related gene in the LIPID MAPS Proteome Database (LMP013154). Gene ID 298298. UniProt A1KXK4.

Alternate names: delta(24)-sterol reductase; seladin-1; 3-beta-hydroxysterol delta-24-reductase;
Map Location: 5q34
KEGG pathways: Cholesterol biosynthesis, squalene 2,3-epoxide => cholesterol; Metabolic pathways; Steroid biosynthesis
Reactome pathways: Cholesterol biosynthesis; Metabolism; Metabolism of lipids and lipoproteins
GO function: UDP-N-acetylmuramate dehydrogenase activity (IEA); flavin adenine dinucleotide binding (IEA)
Domains: CO dehydrogenase flavoprotein-like, FAD-binding, subdomain 2; FAD linked oxidase, N-terminal; FAD-binding, type 2